Galactose metabolism in Thermotoga sp. (strain RQ2)

Class: Carbohydrate metabolism

Member: Galactokinase, gene galK (TRQ2_1628), UniProt B1LCQ5, EC 2.7.1.6
  alpha-D-galactose + ATP = alpha-D-galactose 1-phosphate + ADP + H(+) [RHEA:13553]
  Location: Cytoplasm
  Function: Catalyzes the transfer of the gamma-phosphate of ATP to D-galactose to form alpha-D-galactose-1-phosphate (Gal-1-P).
  Evidence for the pathway: by sequence model
